norrin
KEGG ortholog K25688
Symbol: NDP

Diseases:
- Familial exudative vitreoretinopathy (H00589)
- Norrie disease (H02045)

Functional classification:
- KEGG Orthology (KO) > Not Included in Pathway or Brite > Unclassified: signaling and cellular processes > Signaling proteins

Genes in model organisms:
- Homo sapiens (human): NDP
- Mus musculus (house mouse): Ndp
- Rattus norvegicus (rat): Ndp
- Danio rerio (zebrafish): ndp

Cross-references:
- GO: 0005109

References:
- Berger W et al. Isolation of a candidate gene for Norrie disease by positional cloning. Nat Genet 1:199-203 (1992) PMID:1303235
- Ke J et al. Structure and function of Norrin in assembly and activation of a Frizzled 4-Lrp5/6 complex. Genes Dev 27:2305-19 (2013) doi:10.1101/gad.228544.113
